IZUMO2 (IZUMO family member 2)
Signalling relations curated in SPIKE. Organism: Homo sapiens.

- Upstream: ATM regulates (effect not stated) IZUMO2 by phosphorylation [Matsuoka 2007, PMID 17525332]